Organism: Listeria monocytogenes serotype 4a (strain HCC23)

Sub-pathway: L-glutamate 5-semialdehyde from L-glutamate
Step 1 of 2: Glutamate 5-kinase, gene proB (LMHCC_1313), UniProt B8DHP2, EC 2.7.2.11
  L-glutamate + ATP = L-glutamyl 5-phosphate + ADP [RHEA:14877]
  Location: Cytoplasm
  Function: Catalyzes the transfer of a phosphate group to glutamate to form L-glutamate 5-phosphate.
  Evidence for the pathway: by sequence model
Step 2 of 2: Gamma-glutamyl phosphate reductase, gene proA (LMHCC_1314), UniProt B8DHP3, EC 1.2.1.41
  L-glutamate 5-semialdehyde + phosphate + NADP(+) = L-glutamyl 5-phosphate + NADPH + H(+) [RHEA:19541]
  Location: Cytoplasm
  Evidence for the pathway: by sequence model

Pathway: L-proline biosynthesis (amino-acid biosynthesis) in Listeria monocytogenes serotype 4a (strain HCC23).
